MNXR153155: CDP-Diacylglycerol pyrophostatase (n-C18:0)

Reaction: CMP + 1,2-dioctadecanoyl-sn-glycerol 3-phosphate = 1,2-dioctadecanoyl-sn-glycero-3-cytidine 5'-diphosphate + H2O
Not balanced or not checked.
Compounds:
- CMP (MNXM1103302; chebi:60377), C9H12N3O8P, charge -2, SMILES NC1=NC(=O)N([C@@H]2O[C@H](COP(=O)([O-])[O-])[C@@H](O)[C@H]2O)C=C1
- 1,2-dioctadecanoyl-sn-glycerol 3-phosphate (MNXM737491; seedM:cpd15526)
- 1,2-dioctadecanoyl-sn-glycero-3-cytidine 5'-diphosphate (MNXM1369590; chebi:104121), C48H89N3O15P2, charge 0, SMILES CCCCCCCCCCCCCCCCCC(=O)OC[C@H](COP(=O)(O)OP(=O)(O)OC[C@H]1O[C@@H](N2C=CC(N)=NC2=O)[C@H](O)[C@@H]1O)OC(=O)CCCCCCCCCCCCCCCCC
- H2O (WATER; mnx:WATER), H2O, charge 0, SMILES [H]O[H]
EC numbers: 3.6.1.26 (CDP-diacylglycerol diphosphatase)

The same reaction in each source database:
- ModelSEED rxn08204 (CDP-Diacylglycerol pyrophostatase (n-C18:0); CDAPPA180): H2O + CDP-1,2-dioctadecanoylglycerol = CMP + H+ + 1,2-dioctadecanoyl-sn-glycerol 3-phosphate
